THUMPD3-TRM112 methyltransferase complex
Type: complex
Organism: Homo sapiens
Identifier: SIGNOR-C663
Members: TRMT112, THUMPD3

Targets:
THUMPD3-TRM112 methyltransferase complex (complex) up-regulates Protein_methylation (phenotype) (indirect). PMID 34948388